The Rotary Biomolecular Motor-powered Supramolecular Colloidal Motor (RBM-SCM) Family (TC 2.B.75)
============================================================

Transporter Classification Database family. Class 2: Electrochemical Potential-driven Transporters; subclass 2.B: Nonribosomally synthesized porters.

The Rotary Biomolecular Motor-powered Supramolecular Colloidal Motor (RBM-SCM) Family Cells orchestrate the motion and force of hundreds of protein motors to perform various mechanical tasks over multiple length scales. However, engineering active biomimetic materials from protein motors that consume energy to propel continuous motion of micrometer-sized assembling systems is challenging. Liu et al. 2023 reported rotary biomolecular motor-powered supramolecular (RBMS) colloidal motors that are hierarchically assembled from a purified chromatophore membrane containing FOF1-ATP synthase molecular motors, and an assembled polyelectrolyte microcapsule. The micro-sized RBMS motor with asymmetric distribution of FOF1-ATPases can autonomously move under light illumination and is collectively powered by hundreds of rotary biomolecular motors. The propulsive mechanism is that of a transmembrane proton gradient generated by a photochemical reaction that drives the FOF1-ATPases to rotate for ATP biosynthesis, which creates a local chemical field for self-diffusiophoretic force. Such an active supramolecular architecture endowed with motility and biosynthesis offers a promising platform for intelligent colloidal motors resembling the propulsive units in swimming bacteria (Liu et al. 2023).